Candidate Homo sapiens genes, from OCR of the figure and alias matching: H1-4, TAL1, ADH6, POT1, ACP1, FAT1, TACC1

Caption: Overview of transcriptional reprogramming of the H-series strains H14, 20, 27, and 31 at 24 h post-induction of gene expression. The heatmaps show transcriptional differences in log2(fold change) (p < 0.001) in H-series strains compared with control strain, and mainly covered the central metabolic and lipid production pathway
Paper: Flow-cytometry-based physiological characterisation and transcriptome analyses reveal a mechanism for reduced cell viability in yeast engineered for increased lipid content. Huadong Peng, et al. Biotechnol Biofuels. 2019;12:98. PMC6477733, Fig. 3
Pathway figure: Transcriptional reprogramming of the H-series strains H14, 20, 27, and 31 at 24 h post-induction of gene expression
